Secondary metabolite biosynthesis in Trichophyton tonsurans (strain CBS 112818) (Scalp ringworm fungus)

Class: Secondary metabolite biosynthesis

Member: Non-reducing polyketide synthase nscA, gene nscA, UniProt F2S6Z9, EC 2.3.1.-
  Cofactors: pantetheine 4'-phosphate
  Function: Non-reducing polyketide synthase; part of the gene cluster that mediates the biosynthesis of neosartoricin B, a prenylated anthracenone that probably exhibits T-cell antiproliferative activity, suggestive of a physiological role as an immunosuppressive agent (PubMed:23368997, PubMed:23758576). The non-reducing polyketide synthase nscA probably synthesizes and cyclizes the decaketide backbone (By similarity). The hydrolase nscB then mediates the product release through hydrolysis followed by spontaneous decarboxylation (By similarity). The prenyltransferase nscD catalyzes the addition of the dimethylallyl group to the aromatic C5 (By similarity). The FAD-dependent monooxygenase nscC is then responsible for the stereospecific hydroxylation at C2 (By similarity). Neosartoricin B can be converted into two additional compounds neosartoricins C and D (PubMed:23758576). Neosartoricin C is a spirocyclic compound that is cyclized through the attack of C3 hydroxyl on C14, followed by dehydration (PubMed:23758576). On the other hand, neosartoricin D is a further cyclized compound in which attack of C2 on C14 in neosartoricin C results in the formation of the acetal-containing dioxabicyclo-octanone ring (PubMed:23758576). Both of these compounds are novel and possibly represent related metabolites of the gene cluster (PubMed:23758576).
  Evidence for the pathway: experimental (PMID:23758576)
Member: Lactamase-like protein nscB, gene nscB, UniProt F2S702, EC 3.1.-.-
  Cofactors: Zn(2+)
  Function: Lactamase-like protein; part of the gene cluster that mediates the biosynthesis of neosartoricin B, a prenylated anthracenone that probably exhibits T-cell antiproliferative activity, suggestive of a physiological role as an immunosuppressive agent (PubMed:23368997, PubMed:23758576). The non-reducing polyketide synthase nscA probably synthesizes and cyclizes the decaketide backbone (By similarity). The hydrolase nscB then mediates the product release through hydrolysis followed by spontaneous decarboxylation (By similarity). The prenyltransferase nscD catalyzes the addition of the dimethylallyl group to the aromatic C5 (By similarity). The FAD-dependent monooxygenase nscC is then responsible for the stereospecific hydroxylation at C2 (By similarity). Neosartoricin B can be converted into two additional compounds neosartoricins C and D (PubMed:23758576). Neosartoricin C is a spirocyclic compound that is cyclized through the attack of C3 hydroxyl on C14, followed by dehydration (PubMed:23758576). On the other hand, neosartoricin D is a further cyclized compound in which attack of C2 on C14 in neosartoricin C results in the formation of the acetal-containing dioxabicyclo-octanone ring (PubMed:23758576). Both of these compounds are novel and possibly represent related metabolites of the gene cluster (PubMed:23758576).
  Evidence for the pathway: experimental (PMID:23758576)
Member: FAD-dependent monooxygenase nscC, gene nscC, UniProt F2S701, EC 1.-.-.-
  Cofactors: FAD
  Function: FAD-dependent monooxygenase; part of the gene cluster that mediates the biosynthesis of neosartoricin B, a prenylated anthracenone that probably exhibits T-cell antiproliferative activity, suggestive of a physiological role as an immunosuppressive agent (PubMed:23368997, PubMed:23758576). The non-reducing polyketide synthase nscA probably synthesizes and cyclizes the decaketide backbone (By similarity). The hydrolase nscB then mediates the product release through hydrolysis followed by spontaneous decarboxylation (By similarity). The prenyltransferase nscD catalyzes the addition of the dimethylallyl group to the aromatic C5 (By similarity). The FAD-dependent monooxygenase nscC is then responsible for the stereospecific hydroxylation at C2 (By similarity). Neosartoricin B can be converted into two additional compounds neosartoricins C and D (PubMed:23758576). Neosartoricin C is a spirocyclic compound that is cyclized through the attack of C3 hydroxyl on C14, followed by dehydration (PubMed:23758576). On the other hand, neosartoricin D is a further cyclized compound in which attack of C2 on C14 in neosartoricin C results in the formation of the acetal-containing dioxabicyclo-octanone ring (PubMed:23758576). Both of these compounds are novel and possibly represent related metabolites of the gene cluster (PubMed:23758576).
  Evidence for the pathway: experimental (PMID:23758576)
Member: Prenyltransferase nscD, gene nscD, UniProt F2S700, EC 2.5.1.-
  Function: Prenyltransferase; part of the gene cluster that mediates the biosynthesis of neosartoricin B, a prenylated anthracenone that probably exhibits T-cell antiproliferative activity, suggestive of a physiological role as an immunosuppressive agent (PubMed:23368997, PubMed:23758576). The non-reducing polyketide synthase nscA probably synthesizes and cyclizes the decaketide backbone (By similarity). The hydrolase nscB then mediates the product release through hydrolysis followed by spontaneous decarboxylation (By similarity). The prenyltransferase nscD catalyzes the addition of the dimethylallyl group to the aromatic C5 (By similarity). The FAD-dependent monooxygenase nscC is then responsible for the stereospecific hydroxylation at C2 (By similarity). Neosartoricin B can be converted into two additional compounds neosartoricins C and D (PubMed:23758576). Neosartoricin C is a spirocyclic compound that is cyclized through the attack of C3 hydroxyl on C14, followed by dehydration (PubMed:23758576). On the other hand, neosartoricin D is a further cyclized compound in which attack of C2 on C14 in neosartoricin C results in the formation of the acetal-containing dioxabicyclo-octanone ring (PubMed:23758576). Both of these compounds are novel and possibly represent related metabolites of the gene cluster (PubMed:23758576).
  Evidence for the pathway: experimental (PMID:23758576)
